NtrC regulon
Erythrobacter sp. NAP1, RegPrecise 3

Biological process: Nitrogen assimilation
Effector: Phosphorylated NtrB, signal histidine kinase
Regulator family: Fis
Regulator locus tag: NAP1_05540
Regulog: NtrC - Sphingomonadales
Regulator type: Transcription factor
Regulation mode: activator (repressor)
Size: 9 genes in 3 operons
Method: comparative genomics reconstruction; positions are relative to the first gene's start codon

Regulated operons:
Operon nifR3-ntrB-ntrC-ntrY-ntrXY
  Site: TGCCCAATATTTAGGCA at -32 (score 5.8)
  nifR3 (NAP1_05550): Nitrogen assimilation transcriptional regulator NtrX, Fis family
  ntrB (NAP1_05545): Nitrogen regulation protein NR(II) (EC 2.7.3.-)
  ntrC (NAP1_05540): Nitrogen regulation protein NR(I), Fis family
  ntrY (NAP1_05535): Nitrogen regulation protein NtrY, sensor kinase (EC 2.7.3.-)
  ntrXY (NAP1_05530): Nitrogen assimilation transcriptional regulator NtrX, Fis family
Operon glnK-amtB
  Sites: TGCTCAAAAAATAAACA at -164 (score 4.6); TGATTAAACCTTAGGCA at -145 (score 4.2)
  glnK (NAP1_12238): Nitrogen regulatory protein P-II
  amtB (NAP1_12233): Ammonium transporter
Operon glnB-glnA
  Site: TGCCCAAAATTTAGGCA at -208 (score 5.9)
  glnB (NAP1_00830): Glutamate synthase, large chain (EC 1.4.1.13)
  glnA (NAP1_00825): Glutamine synthetase type I (EC 6.3.1.2)
